Schematic of a RecBCD-dependent repair of a double-strand break and a genomic rearrangement that might result
The positioning of Chi sites allows the RecBCD pathway to suppress some genomic rearrangements. Chastity Li, et al. Nucleic Acids Res. 2019 Feb 28;47(4):1836-1846. PMC6393298, F1

Schematic of a RecBCD-dependent repair of a double-strand break and a genomic rearrangement that might result. (A) i. The dsDNA sequences are identical. The DSB is indicated by the gray arrow. ii. The bright green triangles indicate the Chi sites on each strand that are oriented so that they would be recognized by RecBCD as it proceeds along the dsDNA from the DSB. The Lχleft and Lχright are the separations between the position of the DSB and the nearest appropriately oriented Chi site on each initiating strand. iii. RecBCD creates the two initiating ssDNAs, while the complementary strands are degraded or looped (dotted circles). Lleft and Lright are the distances separating the DSB from the 3′ end of each initiating strand. Note that Lleft ≥ Lχleft and Lright ≥ Lχright. iv. RecA mediated strand exchange creates heteroduplex products that reach the 3′ ends of the filaments. v. DNA polymerase (orange rectangles) extends both initiating ssDNAs by copying the complementary strands beginning at the 3′ end of an initiating strand in a RecA filament. (B) The red and blue lines represent two identical dsDNAs that include two copies of a repeated sequence, Copy 1 and Copy 2 separated by a non-repeated region. i. A DSB occurs near the center of Copy 1.ii. After the DSB, RecBCD creates two ssDNA–RecA filaments by loading RecA onto the initiating ssDNA created by RecBCD. The two ssDNA–RecA filaments are indicated by the green horizontal arrows pointing toward the 3′ end. iii. Both filaments pair with the sequence matched regions in Copy 2 and form sequence matched heteroduplex products that extend to the 3′ ends of the initiating strands. DNA synthesis then completes two dsDNAs. The sequence region that includes the heteroduplex products and the newly synthesized DNA is shown in purple. The completion of the dsDNA is followed by Holliday junction resolution that is a crossover on the right side. As a result, the upper dsDNA lacks the sequence region between the two copies, and the lower dsDNA has two copies of the region between the two repeats. The duplicated regions are highlighted by the yellow rectangles. (C) Schematic of a DSB that occurs in Copy 1 of a repeated sequence. The appropriately oriented Chi sites are indicated by the bright green triangles, and the direction of RecBCD is shown by the black arrows. Copy 1 only includes appropriately oriented Chi sites in the dark red strand, so only the dark red strand can terminate in a region of Copy 1. (D) Same as C), but the DSB occurs to the left of Copy 1, which changes the number of correctly oriented Chi site in this region. The light pink filament cannot include a region of Copy 1 because RecBCD moves away from the DSB. (E) In a different sequence than C), Copy 1 includes appropriately oriented Chi sites on both strands, allowing the rearrangement shown in B); however, this never occurs in any of the 12 enteric bacteria we studied in this work.
